Feist2014 - Geobacter metallireducens GS-15 metabolism (BioModels MODEL2204190002): Amino Acid Metabolism
Organism: Geobacter metallireducens
140 reactions and 149 genes.

reaction | equation | compartment | EC | gene rule | PMID
AHC: adenosylhomocysteinase | S-Adenosyl-L-homocysteine + H2O <-> Adenosine + L-Homocysteine | cytosol | 3.3.1.1 | Gmet_1294 | -
METACH: O-Acetyl-L-homoserine acetate-lyase (adding methanethiol) | O-Acetyl-L-homoserine + Hydrogen sulfide <-> Acetate + H+ + L-Homocysteine | cytosol | 4.2.99.10 | Gmet_1566 or Gmet_2390 or Gmet_0819 | -
METS: methionine synthase | 5-Methyltetrahydrofolate + L-Homocysteine -> H+ + L-Methionine + 5,6,7,8-Tetrahydrofolate | cytosol | 2.1.1.13 | Gmet_0549 | -
METAT: methionine adenosyltransferase | ATP + H2O + L-Methionine -> S-Adenosyl-L-methionine + Phosphate + Diphosphate | cytosol | 2.5.1.6 | Gmet_1290 or Gmet_2549 | -
METTRS: Methionyl-tRNA synthetase | ATP + L-Methionine + tRNA(Met) -> AMP + L-Methionyl-tRNA (Met) + Diphosphate | cytosol | 6.1.1.10 | Gmet_2321 | -
GCCb: glycine cleavage complex | S-Aminomethyldihydrolipoylprotein + 5,6,7,8-Tetrahydrofolate -> Dihydrolipolprotein + 5,10-Methylenetetrahydrofolate + Ammonium | cytosol | 2.1.2.10 | Gmet_3155 | -
GCCc: glycine-cleavage complex | Dihydrolipolprotein + NAD+ -> H+ + Lipoylprotein + NADH | cytosol | 1.8.1.4 | Gmet_1896 or Gmet_2764 | -
GHMT2r: glycine hydroxymethyltransferase, reversible | L-Serine + 5,6,7,8-Tetrahydrofolate <-> Glycine + H2O + 5,10-Methylenetetrahydrofolate | cytosol | 2.1.2.1 | Gmet_1605 | -
GLYTRS: Glycyl-tRNA synthetase | ATP + Glycine + tRNA(Gly) -> AMP + Glycyl-tRNA(Gly) + Diphosphate | cytosol | 6.1.1.14 | Gmet_2941 and Gmet_2942 | -
THRAr: Threonine Aldolase | L-Threonine <-> Acetaldehyde + Glycine | cytosol | 4.1.2.5 | Gmet_3503 | -
ALDD2x: aldehyde dehydrogenase (acetaldehyde, NAD) | Acetaldehyde + H2O + NAD+ -> Acetate + 2 H+ + NADH | cytosol | 1.2.1.3 | Gmet_0789 | -
ALAD_L: L-alanine dehydrogenase | L-Alanine + H2O + NAD+ -> H+ + NADH + Ammonium + Pyruvate | cytosol | 1.4.1.1 | Gmet_1099 | -
ACHBS: 2-aceto-2-hydroxybutanoate synthase | 2-Oxobutanoate + H+ + Pyruvate -> (S)-2-Aceto-2-hydroxybutanoate + CO2 | cytosol | 2.2.1.6 | Gmet_1260 and Gmet_1261 | -
KARA2: ketol-acid reductoisomerase (2-Acetolactate) | (S)-2-Aceto-2-hydroxybutanoate + H+ + NADPH <-> (R)-2,3-Dihydroxy-3-methylpentanoate + NADP+ | cytosol | 1.1.1.86 | Gmet_1262 | -
DHAD2: Dihydroxy-acid dehydratase (2,3-dihydroxy-3-methylpentanoate) | (R)-2,3-Dihydroxy-3-methylpentanoate -> (S)-3-Methyl-2-oxopentanoate + H2O | cytosol | 4.2.1.9 | Gmet_1259 | -
ILETA: isoleucine transaminase | 2-Oxoglutarate + L-Isoleucine <-> (S)-3-Methyl-2-oxopentanoate + L-Glutamate | cytosol | 2.6.1.42 | Gmet_2853 | -
ACGS: N-acetylglutamate synthase | Acetyl-CoA + L-Glutamate -> N-Acetyl-L-glutamate + CoA + H+ | cytosol | 2.3.1.1 | Gmet_0946 | -
ACGK: acetylglutamate kinase | N-Acetyl-L-glutamate + ATP -> N-Acetyl-L-glutamyl 5-phosphate + ADP | cytosol | 2.7.2.8 | Gmet_0203 | -
AGPR: N-acetyl-g-glutamyl-phosphate reductase | N-Acetyl-L-glutamate 5-semialdehyde + NADP+ + Phosphate <-> N-Acetyl-L-glutamyl 5-phosphate + H+ + NADPH | cytosol | 1.2.1.38 | Gmet_0608 | -
ORNTAC: ornithine transacetylase | N2-Acetyl-L-ornithine + L-Glutamate <-> N-Acetyl-L-glutamate + Ornithine | cytosol | 2.3.1.35 | Gmet_0952 | -
OCBT: ornithine carbamoyltransferase | Carbamoyl phosphate + Ornithine <-> L-Citrulline + H+ + Phosphate | cytosol | 2.1.3.3 | Gmet_0205 | -
ARGSS: argininosuccinate synthase | L-Aspartate + ATP + L-Citrulline -> AMP + N(omega)-(L-Arginino)succinate + H+ + Diphosphate | cytosol | 6.3.4.5 | Gmet_0206 | -
ARGSL: argininosuccinate lyase | N(omega)-(L-Arginino)succinate <-> L-Arginine + Fumarate | cytosol | 4.3.2.1 | Gmet_0209 | -
ARGDC: arginine decarboxylase | L-Arginine + H+ -> Agmatine + CO2 | cytosol | 4.1.1.19 | Gmet_0904 | -
ARGTRS: Arginyl-tRNA synthetase | L-Arginine + ATP + tRNA(Arg) -> AMP + L-Arginyl-tRNA(Arg) + Diphosphate | cytosol | 6.1.1.19 | Gmet_1434 | -
ACOTA: acetylornithine transaminase | N2-Acetyl-L-ornithine + 2-Oxoglutarate <-> N-Acetyl-L-glutamate 5-semialdehyde + L-Glutamate | cytosol | 2.6.1.11 | Gmet_0204 | -
ALATA_L: L-alanine transaminase | 2-Oxoglutarate + L-Alanine <-> L-Glutamate + Pyruvate | cytosol | 2.6.1.2 | Gmet_3173 | -
ASPTA: aspartate transaminase | 2-Oxoglutarate + L-Aspartate <-> L-Glutamate + Oxaloacetate | cytosol | 2.6.1.1 | Gmet_3325 or Gmet_0732 or Gmet_3433 or Gmet_3173 or Gmet_2078 | -
GLNS: glutamine synthetase | ATP + L-Glutamate + Ammonium -> ADP + L-Glutamine + H+ + Phosphate | cytosol | 6.3.1.2 | Gmet_1352 | -
ADCS: 4-amino-4-deoxychorismate synthase | chorismate + L-Glutamine -> 4-amino-4-deoxychorismate + L-Glutamate | cytosol | 2.6.1.85 | Gmet_3010 | -
ADCL: 4-aminobenzoate synthase | 4-amino-4-deoxychorismate -> 4-Aminobenzoate + H+ + Pyruvate | cytosol | 4.1.3.38 | Gmet_3010 | -
ACLS: acetolactate synthase | H+ + 2 Pyruvate -> (S)-2-Acetolactate + CO2 | cytosol | 4.1.3.18 | Gmet_1260 and Gmet_1261 | -
KARA1: ketol-acid reductoisomerase (2,3-dihydroxy-3-methylbutanoate) | (R)-2,3-Dihydroxy-3-methylbutanoate + NADP+ <-> (S)-2-Acetolactate + H+ + NADPH | cytosol | 1.1.1.86 | Gmet_1262 | -
CITMS: citramalate synthase | Acetyl-CoA + H2O + Pyruvate -> Citramalate + CoA + H+ | cytosol | - | Gmet_1879 | -
CITCIa: citramalate dehydratase | Citramalate <-> citraconate + H2O | cytosol | - | Gmet_1268 and Gmet_1269 | -
CITCIb: 3-methylmalate hydratase | citraconate + H2O <-> D-erythro-3-Methylmalate | cytosol | 4.2.1.35 | Gmet_1268 and Gmet_1269 | -
_3MMD: 3-methylmalate dehydrogenase | NAD+ + D-erythro-3-Methylmalate -> 2-methyl-3-oxosuccinate + H+ + NADH | cytosol | 1.1.1.85 | Gmet_0602 | -
MOSDC: 2-methyl-3-oxosuccinate decarboxylation | 2-methyl-3-oxosuccinate + H+ -> 2-Oxobutanoate + CO2 | cytosol | 4.1.1.3 | none (spontaneous) | -
DHDPS: dihydrodipicolinate synthase | L-Aspartate 4-semialdehyde + Pyruvate -> 2,3-Dihydrodipicolinate + H+ + 2 H2O | cytosol | 4.2.1.52 | Gmet_0211 | -
DHDPRy: dihydrodipicolinate reductase (NADPH) | 2,3-Dihydrodipicolinate + H+ + NADPH -> NADP+ + 2,3,4,5-Tetrahydrodipicolinate | cytosol | 1.3.1.26 | Gmet_0212 | -
LDAPAT: LL-diaminopimelate aminotransferase | LL-2,6-Diaminoheptanedioate + 2-Oxoglutarate <-> L-Glutamate + H+ + H2O + 2,3,4,5-Tetrahydrodipicolinate | cytosol | 2.6.1.83 | Gmet_0213 | -
GLU5K: glutamate 5-kinase | ATP + L-Glutamate -> ADP + L-Glutamate 5-phosphate | cytosol | 2.7.2.11 | Gmet_3198 | -
G5SD: glutamate-5-semialdehyde dehydrogenase | L-Glutamate 5-phosphate + H+ + NADPH -> L-Glutamate 5-semialdehyde + NADP+ + Phosphate | cytosol | 1.2.1.41 | Gmet_3199 | -
G5SADs: L-glutamate 5-semialdehyde dehydratase (spontaneous) | L-Glutamate 5-semialdehyde -> 1-Pyrroline-5-carboxylate + H+ + H2O | cytosol | - | none (spontaneous) | -
P5CD: 1-pyrroline-5-carboxylate dehydrogenase | 1-Pyrroline-5-carboxylate + 2 H2O + NAD+ -> L-Glutamate + H+ + NADH | cytosol | 1.5.1.12 | Gmet_3512 | -
GLUDy: glutamate dehydrogenase (NADP) | L-Glutamate + H2O + NADP+ <-> 2-Oxoglutarate + H+ + NADPH + Ammonium | cytosol | 1.4.1.4 | Gmet_1186 | -
GLUSx: glutamate synthase (NADH2) | 2-Oxoglutarate + L-Glutamine + H+ + NADH -> 2 L-Glutamate + NAD+ | cytosol | 1.4.1.14 | Gmet_1752 and Gmet_1753 and Gmet_1754 and Gmet_1755 and Gmet_1756 | -
HSTPT: histidinol-phosphate transaminase | L-Glutamate + 3-(Imidazol-4-yl)-2-oxopropyl phosphate -> 2-Oxoglutarate + L-Histidinol phosphate | cytosol | 2.6.1.9 | Gmet_0385 | -
GLUSz: glutamate synthase (Ferredoxin) | 2-Oxoglutarate + ferredoxin (reduced form 4:2) + L-Glutamine + 2 H+ -> ferredoxin (oxidized form 4:2) + 2 L-Glutamate | cytosol | 1.4.7.1 | Gmet_0147 | -
LEUTA: leucine transaminase | 2-Oxoglutarate + L-Leucine <-> 4-Methyl-2-oxopentanoate + L-Glutamate | cytosol | 2.6.1.6 | Gmet_2853 | -
PHETA1: phenylalanine transaminase | 2-Oxoglutarate + L-Phenylalanine <-> L-Glutamate + Phenylpyruvate | cytosol | 2.6.1.58 | Gmet_3325 or Gmet_3433 or Gmet_0732 | -
PSERT: phosphoserine transaminase | 3-Phosphohydroxypyruvate + L-Glutamate -> 2-Oxoglutarate + O-Phospho-L-serine | cytosol | 2.6.1.52 | Gmet_3173 | -
HCITS: homocitrate synthase | Acetyl-CoA + 2-Oxoglutarate + H2O -> CoA + H+ + 2-Hydroxybutane-1,2,4-tricarboxylate | cytosol | 4.1.3.21 | Gmet_0692 | -
TRPTA: tryptophan transaminase | 2-Oxoglutarate + L-Tryptophan <-> L-Glutamate + Indolepyruvate | cytosol | 2.6.1.27 | Gmet_3325 or Gmet_3433 or Gmet_0732 | -
TYRTA: tyrosine transaminase | 2-Oxoglutarate + L-Tyrosine <-> 3-(4-Hydroxyphenyl)pyruvate + L-Glutamate | cytosol | 2.6.1.5 | Gmet_3325 or Gmet_3433 or Gmet_0732 | -
VALTA: valine transaminase | 2-Oxoglutarate + L-Valine <-> 3-Methyl-2-oxobutanoate + L-Glutamate | cytosol | 2.6.1.42 | Gmet_2853 | -
IPPS: 2-isopropylmalate synthase | 3-Methyl-2-oxobutanoate + Acetyl-CoA + H2O -> 3-Carboxy-3-hydroxy-4-methylpentanoate + CoA + H+ | cytosol | 4.1.3.12 | Gmet_1265 | -
IPPMIb: 2-isopropylmalate hydratase | 2-Isopropylmaleate + H2O <-> 3-Carboxy-3-hydroxy-4-methylpentanoate | cytosol | 4.2.1.33 | Gmet_1268 and Gmet_1269 | -
PSP_L: phosphoserine phosphatase (L-serine) | H2O + O-Phospho-L-serine -> Phosphate + L-Serine | cytosol | 3.1.3.3 | Gmet_1630 | -
SERAT: serine O-acetyltransferase | Acetyl-CoA + L-Serine <-> O-Acetyl-L-serine + CoA | cytosol | 2.3.1.30 | Gmet_0870 | -
CYSS: cysteine synthase | O-Acetyl-L-serine + Hydrogen sulfide -> Acetate + L-Cysteine + H+ | cytosol | 2.5.1.47, 2.5.1.65 | Gmet_0264 or Gmet_1558 or Gmet_2988 | -
CYSTRS: Cysteinyl-tRNA synthetase | ATP + L-Cysteine + tRNA(Cys) -> AMP + L-Cysteinyl-tRNA(Cys) + Diphosphate | cytosol | 6.1.1.16 | Gmet_0057 | -
SERD_L: L-serine deaminase | L-Serine -> Ammonium + Pyruvate | cytosol | 4.3.1.17 | Gmet_3072 | -
SERTRS: Seryl-tRNA synthetase | ATP + L-Serine + tRNA(Ser) -> AMP + Diphosphate + L-Seryl-tRNA(Ser) | cytosol | 6.1.1.11 | Gmet_3528 | -
TRPS1: tryptophan synthase (indoleglycerol phosphate) | C'-(3-Indolyl)-glycerol 3-phosphate + L-Serine -> Glyceraldehyde 3-phosphate + H2O + L-Tryptophan | cytosol | 4.2.1.20 | (Gmet_2477 and Gmet_2493) or (Gmet_2477 and Gmet_2482) | -
TRPTRS: Tryptophanyl-tRNA synthetase | ATP + tRNA(Trp) + L-Tryptophan -> AMP + Diphosphate + L-Tryptophanyl-tRNA(Trp) | cytosol | 6.1.1.2 | Gmet_1960 | -
STPT1: phosphoserine:homoserine phosphotransferase | L-Homoserine + O-Phospho-L-serine -> O-Phospho-L-homoserine + L-Serine | cytosol | - | Gmet_1630 | -
THRS: threonine synthase | H2O + O-Phospho-L-homoserine -> Phosphate + L-Threonine | cytosol | 4.2.3.1 | Gmet_1631 | -
STPT2: threonine phosphotransferase | O-Phospho-L-serine + L-Threonine -> L-Serine + L-Threonine O-3-phosphate | cytosol | - | Gmet_1630 | -
THRD_L: L-threonine deaminase | L-Threonine -> 2-Oxobutanoate + Ammonium | cytosol | 4.3.1.19 | Gmet_3072 | -
THRTRS: Threonyl-tRNA synthetase | ATP + L-Threonine + tRNA(Thr) -> AMP + Diphosphate + L-Threonyl-tRNA(Thr) | cytosol | 6.1.1.3 | Gmet_1411 | -
HISTP: histidinol-phosphatase | H2O + L-Histidinol phosphate -> L-Histidinol + Phosphate | cytosol | 3.1.3.15 | Gmet_0697 | -
HISTD: histidinol dehydrogenase | H2O + L-Histidinol + 2 NAD+ -> 3 H+ + L-Histidine + 2 NADH | cytosol | 1.1.1.23 | Gmet_0384 | -
HISTRS: Histidyl-tRNA synthetase | ATP + L-Histidine + tRNA(His) -> AMP + L-Histidyl-tRNA(His) + Diphosphate | cytosol | 6.1.1.21 | Gmet_3259 or Gmet_1913 | -
P5CR: pyrroline-5-carboxylate reductase | 1-Pyrroline-5-carboxylate + 2 H+ + NADPH -> NADP+ + L-Proline | cytosol | 1.5.1.2 | Gmet_0899 | -
PRO1y: proline oxidase (L-proline, NADP) | NADP+ + L-Proline -> 1-Pyrroline-5-carboxylate + 2 H+ + NADPH | cytosol | 1.5.1.2 | Gmet_3512 | -
PROTRS: Prolyl-tRNA synthetase | ATP + L-Proline + tRNA(Pro) -> AMP + Diphosphate + L-Prolyl-tRNA(Pro) | cytosol | 6.1.1.15 | Gmet_1354 | -
PUTA3: puta3 | L-Glutamate 5-semialdehyde + H2O + NAD+ -> L-Glutamate + 2 H+ + NADH | cytosol | 1.5.1.12 | Gmet_3512 | -
ANS: anthranilate synthase | chorismate + L-Glutamine -> Anthranilate + L-Glutamate + H+ + Pyruvate | cytosol | 4.1.3.27 | Gmet_2497 and Gmet_2496 | -
ANPRT: anthranilate phosphoribosyltransferase | Anthranilate + 5-Phospho-alpha-D-ribose 1-diphosphate -> Diphosphate + N-(5-Phospho-D-ribosyl)anthranilate | cytosol | 2.4.2.18 | Gmet_2495 | -
PRAI: phosphoribosylanthranilate isomerase | N-(5-Phospho-D-ribosyl)anthranilate <-> 1-(2-Carboxyphenylamino)-1-deoxy-D-ribulose 5-phosphate | cytosol | 5.3.1.24 | Gmet_2492 | -
IGPS: indole-3-glycerol-phosphate synthase | 1-(2-Carboxyphenylamino)-1-deoxy-D-ribulose 5-phosphate + H+ -> C'-(3-Indolyl)-glycerol 3-phosphate + CO2 + H2O | cytosol | 4.1.1.48 | Gmet_2494 | -
ASNS1: asparagine synthase (glutamine-hydrolysing) | L-Aspartate + ATP + L-Glutamine + H2O -> AMP + L-Asparagine + L-Glutamate + H+ + Diphosphate | cytosol | 6.3.5.4 | Gmet_2024 or Gmet_2172 | -
ASNTRS: Asparaginyl-tRNA synthetase | L-Asparagine + ATP + tRNA(Asn) -> AMP + L-Asparaginyl-tRNA(Asn) + Diphosphate | cytosol | 6.1.1.22 | Gmet_2412 | -
GLNTRS: Glutaminyl-tRNA synthetase | ATP + L-Glutamine + tRNA(Gln) -> AMP + L-Glutaminyl-tRNA(Gln) + Diphosphate | cytosol | 6.1.1.18 | Gmet_0058 or (Gmet_0073 and Gmet_0075 and Gmet_0076) | -
IG3PS: Imidazole-glycerol-3-phosphate synthase | L-Glutamine + 5-[(5-phospho-1-deoxyribulos-1-ylamino)methylideneamino]-1-(5-phosphoribosyl)imidazole-4-carboxamide -> 5-Amino-1-(5-Phospho-D-ribosyl)imidazole-4-carboxamide + D-erythro-1-(Imidazol-4-yl)glycerol 3-phosphate + L-Glutamate + H+ | cytosol | 2.4.2.-, 4.1.3.-, 4.3.2. | Gmet_0387 and Gmet_0389 | -
IGPDH: imidazoleglycerol-phosphate dehydratase | D-erythro-1-(Imidazol-4-yl)glycerol 3-phosphate -> H2O + 3-(Imidazol-4-yl)-2-oxopropyl phosphate | cytosol | 4.2.1.19 | Gmet_0386 | -
ALAR: alanine racemase | L-Alanine <-> D-Alanine | cytosol | 5.1.1.1 | Gmet_2908 | -
ALATRS: Alanyl-tRNA synthetase | L-Alanine + ATP + tRNA(Ala) -> L-Alanyl-tRNA(Ala) + AMP + Diphosphate | cytosol | 6.1.1.7 | Gmet_0201 | -
ASP1DC: aspartate 1-decarboxylase | L-Aspartate + H+ -> beta-Alanine + CO2 | cytosol | 4.1.1.11 | Gmet_1644 | -
ASPK: aspartate kinase | L-Aspartate + ATP <-> 4-Phospho-L-aspartate + ADP | cytosol | 2.7.2.4 | Gmet_1880 | -
ASAD: aspartate-semialdehyde dehydrogenase | L-Aspartate 4-semialdehyde + NADP+ + Phosphate <-> 4-Phospho-L-aspartate + H+ + NADPH | cytosol | 1.2.1.11 | Gmet_0603 or Gmet_0604 | -
ASPO2: L-aspartate oxidase | L-Aspartate + NAD+ -> 2 H+ + Iminoaspartate + NADH | cytosol | 1.4.1.21 | Gmet_1954 | -
ASPT: L-aspartase | L-Aspartate -> Fumarate + Ammonium | cytosol | 4.3.1.1 | Gmet_3082 | -
ASPTRS: Aspartyl-tRNA synthetase | L-Aspartate + ATP + tRNA(Asp) -> AMP + L-Aspartyl-tRNA(Asp) + Diphosphate | cytosol | 6.1.1.12 | Gmet_1357 | -
BPNT: 3',5'-bisphosphate nucleotidase | H2O + Adenosine 3',5'-bisphosphate -> AMP + Phosphate | cytosol | 3.1.3.7 | Gmet_1419 | -
CYSTL: cystathionine b-lyase | L-Cystathionine + H2O -> L-Homocysteine + Ammonium + Pyruvate | cytosol | 4.4.1.8 | Gmet_0698 or Gmet_0699 | -
DAPE: diaminopimelate epimerase | LL-2,6-Diaminoheptanedioate <-> meso-2,6-Diaminoheptanedioate | cytosol | 5.1.1.7 | Gmet_2992 | -
DAPDC: diaminopimelate decarboxylase | meso-2,6-Diaminoheptanedioate + H+ -> CO2 + L-Lysine | cytosol | 4.1.1.20 | Gmet_0219 | -
LYSTRS: Lysyl-tRNA synthetase | ATP + L-Lysine + tRNA(Lys) -> AMP + L-Lysine-tRNA (Lys) + Diphosphate | cytosol | 6.1.1.6 | Gmet_2360 | -
DDPA: 3-deoxy-D-arabino-heptulosonate 7-phosphate synthetase | D-Erythrose 4-phosphate + H2O + Phosphoenolpyruvate -> 2-Dehydro-3-deoxy-D-arabino-heptonate 7-phosphate + Phosphate | cytosol | 4.1.2.15 | Gmet_0024 or Gmet_0346 or Gmet_2375 | -
DHQS: 3-dehydroquinate synthase | 2-Dehydro-3-deoxy-D-arabino-heptonate 7-phosphate -> 3-Dehydroquinate + Phosphate | cytosol | 4.2.3.4 | Gmet_0978 | -
DHQD: 3-dehydroquinate dehydratase | 3-Dehydroquinate <-> 3-Dehydroshikimate + H2O | cytosol | 4.2.1.10 | Gmet_0981 | -
SHK3Dr: shikimate dehydrogenase | 3-Dehydroshikimate + H+ + NADPH <-> NADP+ + Shikimate | cytosol | 1.1.1.25 | Gmet_1392 | -
SHKK: shikimate kinase | ATP + Shikimate -> ADP + H+ + Shikimate 5-phosphate | cytosol | 2.7.1.71 | Gmet_0977 | -
PSCVT: 3-phosphoshikimate 1-carboxyvinyltransferase | Phosphoenolpyruvate + Shikimate 5-phosphate <-> 5-O-(1-Carboxyvinyl)-3-phosphoshikimate + Phosphate | cytosol | 2.5.1.19 | Gmet_0864 | -
CHORS: chorismate synthase | 5-O-(1-Carboxyvinyl)-3-phosphoshikimate -> chorismate + Phosphate | cytosol | 4.2.3.5 | Gmet_0976 | -
CHORM: chorismate mutase | chorismate -> Prephenate | cytosol | 5.4.99.5 | Gmet_0862 or Gmet_1955 | -
PPND: prephenate dehydrogenase | NAD+ + Prephenate -> 3-(4-Hydroxyphenyl)pyruvate + CO2 + NADH | cytosol | 1.3.1.12 | Gmet_0863 | -
PPNDH: prephenate dehydratase | H+ + Prephenate -> CO2 + H2O + Phenylpyruvate | cytosol | 4.2.1.51 | Gmet_0862 or Gmet_1955 | -
DHAD1: dihydroxy-acid dehydratase (2,3-dihydroxy-3-methylbutanoate) | (R)-2,3-Dihydroxy-3-methylbutanoate -> 3-Methyl-2-oxobutanoate + H2O | cytosol | 4.2.1.9 | Gmet_1259 | -
HP5CD: 3-hydroxy-1-pyrroline-5-carboxylate dehydrogenase | L-1-Pyrroline-3-hydroxy-5-carboxylate + 2 H2O + NAD+ -> 4-Hydroxy-L-glutamate + 2 H+ + NADH | cytosol | 1.5.1.12 | Gmet_3512 | -
HSDy: homoserine dehydrogenase (NADPH) | L-Homoserine + NADP+ <-> L-Aspartate 4-semialdehyde + H+ + NADPH | cytosol | 1.1.1.3 | Gmet_1629 | -
CSPMDDH: carboxyspermidine dehydrogenase | L-Aspartate 4-semialdehyde + H+ + NADPH + Putrescine -> Carboxyspermidine + H2O + NADP+ | cytosol | 1.5.1.43 | Gmet_0902 | -
CSPMDDC: carboxynorspermidine decarboxylase | Carboxyspermidine + H+ -> CO2 + Spermidine | cytosol | 4.1.1, 4.1.1.96 | Gmet_0903 | -
HSERTA: homoserine O-trans-acetylase | Acetyl-CoA + L-Homoserine <-> O-Acetyl-L-homoserine + CoA | cytosol | 2.3.1.31 | Gmet_2783 | -
ILETRS: Isoleucyl-tRNA synthetase | ATP + L-Isoleucine + tRNA(Ile) -> AMP + L-Isoleucyl-tRNA(Ile) + Diphosphate | cytosol | 6.1.1.5 | Gmet_0351 | -
IPMD: 3-isopropylmalate dehydrogenase | 3-Carboxy-2-hydroxy-4-methylpentanoate + NAD+ -> 3-Carboxy-4-methyl-2-oxopentanoate + H+ + NADH | cytosol | 1.1.1.85 | Gmet_0602 | -
OMCDC: 2-Oxo-4-methyl-3-carboxypentanoate decarboxylation | 3-Carboxy-4-methyl-2-oxopentanoate + H+ -> 4-Methyl-2-oxopentanoate + CO2 | cytosol | 1.1.1.85 | none (spontaneous) | -
IPPMIa: 3-isopropylmalate dehydratase | 3-Carboxy-2-hydroxy-4-methylpentanoate <-> 2-Isopropylmaleate + H2O | cytosol | 4.2.1.33 | Gmet_1268 and Gmet_1269 | -
LEUTRS: Leucyl-tRNA synthetase | ATP + L-Leucine + tRNA(Leu) -> AMP + L-Leucyl-tRNA(Leu) + Diphosphate | cytosol | 6.1.1.4 | Gmet_2300 | -
METSOXR1: L-methionine-S-oxide reductase | L-Methionine Sulfoxide + Reduced thioredoxin -> H2O + L-Methionine + Oxidized thioredoxin | cytosol | 1.8.4.5 | Gmet_0268 or Gmet_0222 | -
METSOXR2: L-methionine-R-sulfoxide reductase | L-methionine-R-sulfoxide + Reduced thioredoxin -> H2O + L-Methionine + Oxidized thioredoxin | cytosol | 1.8.4.14 | Gmet_0222 | -
MME: methylmalonyl-CoA epimerase | (R)-Methylmalonyl-CoA <-> (S)-Methylmalonyl-CoA | cytosol | 5.1.99.1 | Gmet_3253 | -
PACCOAL: phenylacetate-CoA ligase | ATP + CoA + Phenylacetic acid -> AMP + Phenylacetyl-CoA + Diphosphate | cytosol | 6.2.1.30 | Gmet_1818 or Gmet_1825 or Gmet_0950 | -
PACCOAL2: phenylacetate-CoA ligase (hydroxyphenylacetate) | 4-Hydroxyphenylacetate + ATP + CoA -> AMP + 4-Hydroxyphenylacetyl-CoA + Diphosphate | cytosol | 6.2.1.30 | Gmet_1818 or Gmet_1825 or Gmet_0950 | -
PACCOAL3: phenylacetate-CoA ligase (indoleacetate) | ATP + CoA + Indole-3-acetate -> AMP + S-2-(indol-3-yl)acetyl-CoA + Diphosphate | cytosol | 6.2.1.30 | Gmet_1818 or Gmet_1825 or Gmet_0950 | -
PGCD: phosphoglycerate dehydrogenase | 3-Phospho-D-glycerate + NAD+ -> 3-Phosphohydroxypyruvate + H+ + NADH | cytosol | 1.1.1.95 | Gmet_2378 | -
PHETRS: Phenylalanyl-tRNA synthetase | ATP + L-Phenylalanine + tRNA(Phe) -> AMP + L-Phenylalanyl-tRNA(Phe) + Diphosphate | cytosol | 6.1.1.20 | Gmet_1415 and Gmet_1416 | -
PRPPS: phosphoribosylpyrophosphate synthetase | ATP + alpha-D-Ribose 5-phosphate <-> AMP + H+ + 5-Phospho-alpha-D-ribose 1-diphosphate | cytosol | 2.7.6.1 | Gmet_2848 | -
ATPPRT: ATP phosphoribosyltransferase | ATP + 5-Phospho-alpha-D-ribose 1-diphosphate -> Diphosphate + 1-(5-Phosphoribosyl)-ATP | cytosol | 2.4.2.17 | Gmet_0383 or Gmet_1898 | -
PRATPP: phosphoribosyl-ATP pyrophosphatase | H2O + 1-(5-Phosphoribosyl)-ATP -> H+ + Diphosphate + 1-(5-Phosphoribosyl)-AMP | cytosol | 3.6.1.31 | Gmet_1897 or Gmet_0390 | -
PRAMPC: phosphoribosyl-AMP cyclohydrolase | H2O + 1-(5-Phosphoribosyl)-AMP -> 1-(5-Phosphoribosyl)-5-[(5-phosphoribosylamino)methylideneamino]imidazole-4-carboxamide | cytosol | 3.5.4.19 | Gmet_1897 | -
PRMICI: 1-(5-phosphoribosyl)-5-[(5-phosphoribosylamino)methylideneamino)imidazole-4-carboxamide isomerase | 1-(5-Phosphoribosyl)-5-[(5-phosphoribosylamino)methylideneamino]imidazole-4-carboxamide <-> 5-[(5-phospho-1-deoxyribulos-1-ylamino)methylideneamino]-1-(5-phosphoribosyl)imidazole-4-carboxamide | cytosol | 5.3.1.16 | Gmet_0388 | -
SADT2: Sulfate adenyltransferase | ATP + GTP + H2O + Sulfate -> Adenosine 5'-phosphosulfate + GDP + Phosphate + Diphosphate | cytosol | 2.7.7.4 | Gmet_2859 and Gmet_2860 | -
SELCYSS: selenocysteine synthase | Selenophosphate + L-Seryl-tRNA(Sec) -> H+ + Phosphate + L-Selenocysteinyl-tRNA(Sec) | cytosol | 2.9.1.1 | Gmet_0061 | -
SPMS: spermidine synthase | S-Adenosylmethioninamine + Putrescine -> 5-Methylthioadenosine + H+ + Spermidine | cytosol | 2.5.1.16 | Gmet_0583 | -
THRA2i: L-allo-Threonine Aldolase | L-Allo-threonine -> Acetaldehyde + Glycine | cytosol | 4.1.2.5 | Gmet_0270 | -
TYRTRS: tyrosyl-tRNA synthetase | ATP + tRNA(Tyr) + L-Tyrosine -> AMP + Diphosphate + L-Tyrosyl-tRNA(Tyr) | cytosol | 6.1.1.1 | Gmet_1182 | -
VALTRS: Valyl-tRNA synthetase | ATP + tRNA(Val) + L-Valine -> AMP + Diphosphate + L-Valyl-tRNA(Val) | cytosol | 6.1.1.9 | Gmet_0956 | -

Genes: Gmet_0602, Gmet_0203, Gmet_0946, Gmet_1260, Gmet_1261, Gmet_0204, Gmet_3010, Gmet_0608, Gmet_1294, Gmet_1099, Gmet_2908, Gmet_3173, Gmet_0201, Gmet_0789, Gmet_2495, Gmet_2497, Gmet_2496, Gmet_0904, Gmet_0209, Gmet_0206, Gmet_1434, Gmet_0603, Gmet_0604, Gmet_2024, Gmet_2172, Gmet_2412, Gmet_1644, Gmet_1880, Gmet_1954, Gmet_3082, Gmet_3325, Gmet_0732, Gmet_3433, Gmet_2078, Gmet_1357, Gmet_0383, Gmet_1898, Gmet_1419, Gmet_0862, Gmet_1955, Gmet_0976, Gmet_1268, Gmet_1269, Gmet_1879, Gmet_0903, Gmet_0902, Gmet_0264, Gmet_1558, Gmet_2988, Gmet_0698, Gmet_0699, Gmet_0057, Gmet_0219, Gmet_2992, Gmet_0024, Gmet_0346, Gmet_2375, Gmet_1259, Gmet_0212, Gmet_0211, Gmet_0981, Gmet_0978, Gmet_3199, Gmet_3155, Gmet_1896, Gmet_2764, Gmet_1605, Gmet_1352, Gmet_0058, Gmet_0073, Gmet_0075, Gmet_0076, Gmet_3198, Gmet_1186, Gmet_1752, Gmet_1753, Gmet_1754, Gmet_1755, Gmet_1756, Gmet_0147, Gmet_2941, Gmet_2942, Gmet_0692, Gmet_0384, Gmet_0697, Gmet_3259, Gmet_1913, Gmet_3512, Gmet_1629, Gmet_2783, Gmet_0385, Gmet_0387, Gmet_0389, Gmet_0386, Gmet_2494, Gmet_2853, Gmet_0351, Gmet_1265, Gmet_1262, Gmet_0213, Gmet_2300, Gmet_2360, Gmet_1566, Gmet_2390, Gmet_0819, Gmet_1290, Gmet_2549, Gmet_0549, Gmet_0268, Gmet_0222, Gmet_2321, Gmet_3253, Gmet_0205, Gmet_0952, Gmet_0899, Gmet_1818, Gmet_1825, Gmet_0950, Gmet_2378, Gmet_1415, Gmet_1416, Gmet_0863, Gmet_2492, Gmet_1897, Gmet_0390, Gmet_0388, Gmet_1354, Gmet_2848, Gmet_0864, Gmet_1630, Gmet_2859, Gmet_2860, Gmet_0061, Gmet_0870, Gmet_3072, Gmet_3528, Gmet_1392, Gmet_0977, Gmet_0583, Gmet_0270, Gmet_3503, Gmet_1631, Gmet_1411, Gmet_2477, Gmet_2493, Gmet_2482, Gmet_1960, Gmet_1182, Gmet_0956